# Golgi apparatus
Organism: Homo sapiens
Source: UniProt keyword, keyword

Members (986):
A3GALT2, A4GALT, A4GNT, ABCA12, ABCA5, ABCA6, ABCA7, ABCB6, ABCC5, ABCG1, ABO, ACBD3, ACER2, ACER3, ACTL7A, ADAM10, ADCY3, ADRB2, AGBL4, AGRP, AGTRAP, AIMP1, AKAP9, AKR7A2, ANK3, AP1AR, AP1B1, AP1G1, AP1G2, AP1M1, AP1M2, AP1S1, AP1S2, AP1S3, AP3B1, AP3B2, AP3D1, AP3M1, AP3M2, AP3S1, AP3S2, AP4B1, AP4E1, AP4M1, AP4S1, APBA1, APBB2, APC2, APH1A, APOA5
APOO, APP, AQP2, ARAP1, ARCN1, ARF1, ARF3, ARF4, ARF5, ARF6, ARFGAP1, ARFGAP2, ARFGAP3, ARFGEF1, ARFGEF2, ARFIP1, ARFIP2, ARFRP1, ARHGAP21, ARHGAP32, ARHGEF2, ARL1, ARL17A, ARL3, ARMH3, ARSL, ASAH2, ASAP1, ASAP2, ATF6, ATG9A, ATL1, ATP11B, ATP2C1, ATP2C2, ATP7A, ATP7B, ATP8A1, ATP8A2, ATP8B1, ATP8B4, ATP9A, ATP9B, AZIN2, B3GALNT1, B3GALNT2, B3GALT1, B3GALT2, B3GALT4, B3GALT5
B3GALT6, B3GALT9, B3GAT1, B3GAT2, B3GAT3, B3GNT2, B3GNT3, B3GNT4, B3GNT5, B3GNT6, B3GNT7, B3GNT8, B3GNT9, B4GALNT1, B4GALNT2, B4GALNT3, B4GALNT4, B4GALT1, B4GALT2, B4GALT3, B4GALT4, B4GALT5, B4GALT6, B4GALT7, B4GAT1, BACE1, BACE2, BAIAP3, BECN1, BET1, BET1L, BICD1, BICD2, BIRC6, BIRC7, BLZF1, BMP1, BOK, BPNT2, BST2, C11orf24, C17orf75, C1orf43, C6orf89, CABP1, CABP2, CABP7, CACFD1, CALN1, CALU
CAMK1G, CAMKMT, CAMSAP2, CANT1, CAPN8, CASD1, CAV1, CAV2, CAV3, CBFA2T3, CBL, CBLN3, CBY1, CCDC170, CCDC88B, CCDC91, CD14, CD1E, CD36, CD74, CDH1, CDK5RAP2, CERKL, CERT1, CHAC1, CHPF, CHPF2, CHPT1, CHRNA3, CHST1, CHST10, CHST11, CHST12, CHST13, CHST14, CHST15, CHST2, CHST3, CHST4, CHST5, CHST6, CHST7, CHST8, CHST9, CHSY1, CHSY3, CIB1, CIDEB, CIMAP3, CLASP1
CLASP2, CLCN3, CLCN5, CLEC18A, CLEC18B, CLEC18C, CLEC2B, CLIC5, CLIP3, CLN3, CLSTN1, CLSTN2, CLSTN3, CLVS1, CLVS2, CNIH1, CNST, COG1, COG2, COG3, COG4, COG5, COG6, COG7, COG8, COLEC10, COPA, COPB1, COPB2, COPE, COPG1, COPG2, COPZ1, COPZ2, COQ6, CORO7, CPQ, CPTP, CRACR2A, CREB3, CREB3L4, CSGALNACT1, CSGALNACT2, CSNK1D, CSPG5, CUL3, CUL7, CUX1, DAOA, DBI
DBNL, DDHD2, DENND4B, DENND5A, DHCR24, DHH, DIPK2A, DNAAF6, DNM1L, DNMBP, DOP1A, DOP1B, DPY30, DRD2, DSE, DUSP26, DYM, DYNAP, DYNC2LI1, DYNLT1, EBAG9, ECE2, EEF1AKMT4-ECE2, EGFR, EIPR1, ELAPOR1, EMP2, ENTPD4, ENTPD6, ERC1, ERGIC1, ERGIC2, ERGIC3, ERO1A, ESR1, EXOC3, EXT1, EXT2, EXTL3, FAM174B, FAM20A, FAM20B, FAM20C, FAM234B, FAM91A1, FAT2, FBXW8, FCMR, FES, FGD5
FGFR2, FHDC1, FIBIN, FKRP, FKTN, FNDC3A, FTCD, FURIN, FUT1, FUT10, FUT2, FUT3, FUT4, FUT5, FUT6, FUT7, FUT8, FUT9, FZD5, FZD8, GABARAP, GABARAPL1, GABARAPL2, GAD2, GAK, GAL3ST1, GAL3ST2, GAL3ST3, GAL3ST4, GALNT1, GALNT10, GALNT11, GALNT12, GALNT13, GALNT14, GALNT15, GALNT16, GALNT17, GALNT18, GALNT2, GALNT3, GALNT4, GALNT5, GALNT6, GALNT7, GALNT8, GALNT9, GALNTL6, GANAB, GARIN1A
GARIN1B, GARIN3, GARIN4, GARIN5A, GAS8, GASK1A, GASK1B, GBA2, GBF1, GBGT1, GBP1, GBP2, GBP3, GBP4, GBP5, GCC1, GCC2, GCNT1, GCNT2, GCNT3, GCNT4, GCNT7, GDI1, GDI2, GFRA1, GFY, GGA1, GGA2, GGA3, GGNBP1, GGTA1, GIMAP1, GIMAP7, GIMAP8, GKAP1, GKN1, GLCE, GLG1, GLIPR2, GNAQ, GNPNAT1, GNPTAB, GNPTG, GOLGA1, GOLGA2, GOLGA3, GOLGA4, GOLGA5, GOLGA7, GOLGA7B
GOLGA8A, GOLGA8B, GOLGA8IP, GOLGB1, GOLIM4, GOLM1, GOLPH3, GOLPH3L, GOLT1A, GOLT1B, GOPC, GORAB, GORASP1, GORASP2, GOSR1, GOSR2, GPER1, GPR107, GPR108, GPR89A, GPR89B, GPSM1, GRB2, GRM6, GSAP, HACE1, HAS2, HAS3, HCK, HEPACAM2, HERC1, HHAT, HID1, HLA-DPA1, HLA-DPB1, HLA-DQA1, HLA-DQA2, HLA-DQB1, HLA-DQB2, HLA-DRB4, HLA-DRB5, HLA-E, HOOK2, HOOK3, HPD, HRAS, HS2ST1, HS3ST1, HS3ST2, HS3ST3A1
HS3ST3B1, HS3ST4, HS3ST5, HS3ST6, ICA1, IFNGR2, IFT20, IGF2R, IHH, IL15RA, IL17RD, INPP5B, INPP5E, IRGM, ITM2B, JAKMIP2, JAKMIP3, KBTBD8, KCNIP3, KDELR1, KDELR2, KDELR3, KIAA0319L, KIF13A, KIF20A, KLHL20, KLK11, KPNA2, LARGE1, LARGE2, LDLR, LEPROT, LFNG, LGI1, LGR5, LITAF, LLGL1, LMAN1, LMAN2, LMAN2L, LMTK3, LPCAT1, LPCAT2, LRBA, LRP1, LRPAP1, LRRK2, LST1, LYN, LYSET
LYSMD3, LZTR1, MACF1, MAN1A1, MAN1A2, MAN1C1, MAN2A1, MAN2A2, MANEA, MANEAL, MAP4K2, MAP6, MAP6D1, MAPK15, MAPK8IP3, MAPKAP1, MAPRE1, MARCHF1, MARCHF2, MARCHF4, MARCHF8, MARCHF9, MBTPS1, MBTPS2, MCFD2, MFNG, MGAT1, MGAT2, MGAT3, MGAT4A, MGAT4B, MGAT4C, MGAT4D, MGAT5, MGAT5B, MINK1, MLANA, MMD2, MMGT1, MMP24, MOB4, MOSPD1, MPHOSPH9, MPIG6B, MPL, MR1, MSLN, MTCL2, MTOR, MTTP
MTUS1, MYDGF, MYMK, MYO18A, MYO6, MYOC, NAA60, NAGPA, NAPEPLD, NAPG, NCS1, NDFIP1, NDFIP2, NDST1, NDST2, NDST3, NDST4, NECAB3, NEDD4L, NEDD9, NIPAL1, NLRP3, NLRP5, NMNAT2, NOS3, NRAS, NSFL1C, NSG1, NSG2, NUCB1, NUCB2, OBSL1, OCRL, OPTN, OSBP, OSBPL11, OSBPL9, OTOF, P3H2, PACS1, PALS1, PANX2, PAQR3, PAQR4, PARM1, PARP12, PCSK1N, PCSK7, PCSK9, PDCD10
PDE4DIP, PDE9A, PDGFRA, PGAP2, PGAP3, PGAP4, PHETA1, PHETA2, PHTF1, PI4K2A, PI4K2B, PI4KB, PICALM, PIK3C2A, PITPNB, PITPNM1, PJA2, PKD1, PKD2, PKDCC, PKHD1, PKMYT1, PLA2G4A, PLA2G5, PLCE1, PLD1, PLD3, PLD4, PLD6, PLEKHA3, PLEKHA8, PLEKHM3, PLK3, PLLP, PLPP3, PMEL, PMEPA1, PNKD, POFUT2, POMGNT1, POSTN, PPT1, PRAME, PRCD, PREPL, PRKD1, PRKD2, PRMT5, PRNP, PROC
PRRC1, PSEN1, PSEN2, PSENEN, PSKH1, PTGDS, PTGES2, PTGFRN, PXYLP1, PYCARD, QPCTL, QSOX1, RAB10, RAB11A, RAB11FIP3, RAB11FIP5, RAB12, RAB13, RAB14, RAB18, RAB1A, RAB20, RAB21, RAB26, RAB29, RAB2A, RAB2B, RAB30, RAB31, RAB33B, RAB34, RAB36, RAB39B, RAB3B, RAB3GAP1, RAB40C, RAB43, RAB6A, RAB6B, RAB7B, RAB8A, RAB9A, RABAC1, RABGAP1L, RAP1GAP, RAP2A, RASGRP1, RASIP1, RELCH, RER1
RESP18, RETREG1, RFNG, RHBDD2, RHBDF1, RHEB, RHOBTB3, RHOU, RIC3, RIPOR1, RND3, RNF115, RNF122, RNF125, RNF183, RNF24, ROCK1, RPGR, RRAS2, RSAD2, RSC1A1, RTN1, RTN3, RUSC1, RXYLT1, SACM1L, SAR1A, SAR1B, SCAMP1, SCAMP2, SCAMP5, SCAP, SCARA3, SCFD1, SCOC, SCYL1, SCYL2, SCYL3, SDF4, SEC14L1, SEC16A, SEC16B, SEC22B, SELENOM, SERINC3, SFTA2, SGCE, SGMS1, SGMS2, SGSM1
SH3GLB1, SH3RF1, SHH, SLC10A7, SLC11A2, SLC16A13, SLC24A5, SLC30A1, SLC30A10, SLC30A5, SLC30A6, SLC30A7, SLC35A1, SLC35A2, SLC35A3, SLC35A4, SLC35A5, SLC35B2, SLC35B3, SLC35C1, SLC35C2, SLC35D2, SLC39A11, SLC39A13, SLC39A7, SLC39A9, SLC50A1, SLC9A7, SLC9A8, SMPD3, SMPD4, SNAP29, SNAPIN, SNX1, SNX9, SOD3, SORL1, SORT1, SPAG17, SPATA16, SPEF2, SPG21, SPPL2B, SPPL3, SPRING1, SREBF1, SREBF2, SRGN, ST3GAL1, ST3GAL2
ST3GAL3, ST3GAL4, ST3GAL5, ST3GAL6, ST6GAL1, ST6GAL2, ST6GALNAC1, ST6GALNAC2, ST6GALNAC3, ST6GALNAC4, ST6GALNAC5, ST6GALNAC6, ST8SIA1, ST8SIA2, ST8SIA3, ST8SIA4, ST8SIA5, ST8SIA6, STEAP4, STING1, STK25, STK26, STMN2, STMN3, STMN4, STX10, STX11, STX12, STX16, STX18, STX5, STX6, SULF1, SULF2, SUN5, SURF4, SVIP, SYAP1, SYBU, SYN1, SYNDIG1L, SYNE1, SYNRG, SYS1, SYT11, TANGO2, TAPBPL, TBC1D14, TBC1D23, TENM2
TEPSIN, TGOLN2, TICAM2, TJAP1, TLCD3B, TLR1, TLR6, TLR9, TM9SF2, TM9SF4, TMBIM4, TMC6, TMC8, TMCO1, TMED1, TMED10, TMED2, TMED3, TMED5, TMED7, TMED9, TMEM115, TMEM130, TMEM132A, TMEM165, TMEM167A, TMEM167B, TMEM209, TMEM230, TMEM241, TMEM30A, TMEM45B, TMEM50B, TMEM59, TMEM59L, TMEM79, TMEM87A, TMEM87B, TMF1, TNFRSF1A, TNKS, TNKS2, TOM1L1, TPPP, TPST1, TPST2, TPTE2, TRAF3IP3, TRAPPC1, TRAPPC10
TRAPPC11, TRAPPC2L, TRAPPC3, TRAPPC3L, TRAPPC4, TRAPPC5, TRAPPC6A, TRAPPC6B, TRAPPC8, TRAPPC9, TRIM23, TRIM3, TRIM7, TRIP10, TRIP11, TRPM4, TSNAX, TTC3, TXNDC8, UBA5, UBIAD1, UBXN2A, UBXN2B, UGCG, UNC50, USO1, USP32, USP33, USP6NL, UST, UXS1, VAMP4, VAMP5, VAMP7, VCPIP1, VEGFA, VPS13A, VPS13B, VPS41, VPS45, VPS51, VPS52, VPS53, VPS54, VTI1A, WDR11, WDR44, WHAMM, WIPI1, WLS
WSCD1, WSCD2, WWOX, XYLT1, XYLT2, YIF1A, YIF1B, YIPF1, YIPF2, YIPF3, YIPF4, YIPF5, YIPF6, YIPF7, YKT6, ZDHHC1, ZDHHC12, ZDHHC13, ZDHHC14, ZDHHC15, ZDHHC17, ZDHHC18, ZDHHC19, ZDHHC2, ZDHHC20, ZDHHC21, ZDHHC22, ZDHHC23, ZDHHC3, ZDHHC4, ZDHHC7, ZDHHC8, ZDHHC9, ZFPL1, ZFYVE1, ZG16